Reaction: L-lysyl(36)-[histone H3] + 2 formaldehyde + 2 CO2 + 2 succinate = N(6),N(6)-dimethyl-L-lysyl(36)-[histone H3] + 2 2-oxoglutarate + 2 O2
Not balanced or not checked.
Compounds:
- L-lysyl(36)-[histone H3] (MNXM1091314; rheaG:9785)
- formaldehyde (MNXM1364673; chebi:16842), CH2O, charge 0, SMILES [H]C([H])=O
- CO2 (MNXM13; chebi:16526), CO2, charge 0, SMILES O=C=O
- succinate (MNXM25; chebi:30031), C4H4O4, charge -2, SMILES O=C([O-])CCC(=O)[O-]
- N(6),N(6)-dimethyl-L-lysyl(36)-[histone H3] (MNXM1091316; rheaG:9787)
- 2-oxoglutarate (MNXM1368744; chebi:16810), C5H4O5, charge -2, SMILES O=C([O-])CCC(=O)C(=O)[O-]
- O2 (MNXM735438; chebi:15379), O2, charge 0, SMILES O=O

The same reaction in each source database:
- Rhea: N(6),N(6)-dimethyl-L-lysyl(36)-[histone H3] + 2 2-oxoglutarate + 2 O2 = L-lysyl(36)-[histone H3] + 2 formaldehyde + 2 succinate + 2 CO2

Names: [histone H3]-dimethyl-L-lysine(36) demethylase
EC numbers: 1.14.11.27 ([histone H3]-dimethyl-L-lysine(36) demethylase)
Source identifiers: Rhea 42032
MetaNetX MNXR168107
